Reaction: NADH + abieta-7,13-dien-18-al = eicosan-1-ol + NAD(+)
Not balanced or not checked.

The same reaction in each source database:
- ModelSEED: NAD + 1-eicosanol = NADH + 11 H+ + Abietal

Names: alcohol dehydrogenase [NAD(P)+]; ALCOHOL-DEHYDROGENASE-NADP+-RXN.c.metaexp.CPD-7869_CPD-8693_NAD_NADH; alcohol dehydrogenase [NAD(P)]; alcohol:NAD(P)+ oxidoreductase; aldehyde reductase (NADPH/NADH); retinal reductase; alcohol dehydrogenase [NAD(P)(+)]
EC numbers: 1.1.1.71 (alcohol dehydrogenase [NAD(P)(+)])
Source identifiers: ModelSEED rxn36106
MetaNetX MNXR181435
